Deoxyribose
organism not stated, Comparative Toxicogenomics Database, MeSH D003855

Interactions in context:
- TYMP protein results in increased abundance of Deoxyribose (PMID 12565868)

Effects on cell and tissue processes:
- Deoxyribose affects apoptotic process, in Endothelial Cells (PMID 14727531)
- Deoxyribose results in decreased apoptotic process, in Endothelial Cells (PMID 12565868)
